5,6,7,8-tetrahydrofolic acid
Danio rerio, Comparative Toxicogenomics Database, MeSH C030371

Effects on cell and tissue processes:
- 5,6,7,8-tetrahydrofolic acid inhibits the reaction [Methotrexate affects heart development], in Embryo, Nonmammalian, Heart (PMID 21215183)
- 5,6,7,8-tetrahydrofolic acid inhibits the reaction [Methotrexate affects regulation of heart rate], in Embryo, Nonmammalian, Heart (PMID 21215183)
